Homocysteine (cpd00135) in ModelSEED biochemistry

formula C4H9NO2S, charge 0, mass 135.0; SMILES [NH3+][C@@H](CCS)C(=O)[O-]; InChIKey FFFHZYDWPBMWHY-VKHMYHEASA-N

Synonyms: (2S)-2-azaniumyl-4-sulfanylbutanoate; L-2-Amino-4-mercaptobutyric acid; L-Homocysteine; L-homocysteine; homo-cys

KEGG C00155; MetaCyc HOMO-CYS; ChEBI 58199; BiGG hcys__L

Formed in:
- H2O + S-Adenosyl-homocysteine <=> Homocysteine + Adenosine (rxn00141, EC 3.3.1.1)
- H2O + Cystathionine <=> NH3 + Pyruvate + Homocysteine (rxn00950, EC 4.4.1.8)
- H2S + O-Acetyl-L-homoserine => Acetate + Homocysteine (rxn00952, EC 2.5.1.49, 4.2.99.10)
- H2O + S-Ribosylhomocysteine <=> D-Ribose + Homocysteine (rxn00955, EC 4.4.1.21)
- 2 GSH + Homocystine <=> Oxidized glutathione + 2 Homocysteine (rxn00956, EC 1.8.4.1)
- 2 HCN + Homocystine <=> H+ + Homocysteine + Thiocyanate + 2-Amino-4-cyanobutanoic acid (rxn02648, EC 4.2.1.-)
- H2S + O-Succinyl-L-homoserine => Succinate + Homocysteine (rxn05957, EC 2.5.1.-, 2.5.1.48)
- S-Ribosylhomocysteine => Homocysteine + 4-5-dihydroxy-2-3-pentanedione (rxn05958, EC 4.4.1.21)
- H2S2O3 + O-Acetyl-L-homoserine + trdrd <=> Acetate + H+ + Sulfite + Homocysteine + trdox (rxn06078)
- H+ [inside] + Homocysteine [inside] <=> H+ [outside] + Homocysteine [outside] (rxn09837)
- S-Ribosylhomocysteine => Homocysteine + N-(3-Oxododecanoyl)homoserine lactone (rxn14169, EC 4.4.1.21)
- H2O + L-Cystathionine <=> NH3 + Pyruvate + Homocysteine (rxn15166, EC 4.4.1.8)
- Homocysteine [inside] <=> Homocysteine [outside] (rxn33393)
- O-Succinyl-L-homoserine + Thioether <=> Succinate + Homocysteine (rxn39103)
- 3 H+ + H2S + L-Aspartate4-semialdehyde + 2 Reduced-ferredoxins <=> H2O + Homocysteine + 2 Oxidized-ferredoxins (rxn41427, EC 2.8.1.m)
- L-Cystathionine <=> Homocysteine + Dehydroalanine (rxn42332)
- 2 NADPH + L-Methionine + L-Tryptophan + 3 H+ + L-Valine <=> 2 H2O + 2 NADP + Homocysteine + N-methyl-L-valyl-L-tryptophanol (rxn47279)
- 3 H+ + H2S + L-Aspartate4-semialdehyde + reduced 2[4Fe-4S]-[ferredoxin] <=> H2O + Homocysteine + oxidized 2[4Fe-4S]-[ferredoxin] (rxn54462)
- H2O + S-Inosyl-L-homocysteine <=> Homocysteine + Inosine (rxn54739)
- H2O + L-homocysteine thiolactone => H+ + Homocysteine (rxn59819)
Consumed in:
- S-Adenosyl-L-methionine + Homocysteine <=> S-Adenosyl-homocysteine + L-Methionine + H+ (rxn00452, EC 2.1.1.10)
- Homocysteine + 5-Methyltetrahydrofolate => L-Methionine + Tetrahydrofolate (rxn00693, EC 2.1.1.13)
- H2O + Homocysteine <=> NH3 + H+ + 2-Oxobutyrate + H2S (rxn00949, EC 4.4.1.2)
- L-Serine + Homocysteine <=> H2O + Cystathionine (rxn00953, EC 4.2.1.22)
- Homocysteine + BET => L-Methionine + Dimethylglycine (rxn02028, EC 2.1.1.5)
- Homocysteine + Dimethylsulfonioacetate <=> L-Methionine + H+ + S-Methylthioglycolate (rxn02901, EC 2.1.1.3)
- Homocysteine + 5-Methyltetrahydropteroyltri-L-glutamate => L-Methionine + Tetrahydropteroyltri-L-glutamate (rxn03052, EC 2.1.1.14)
- Homocysteine + S-Methyl-L-methionine <=> 2 L-Methionine + H+ (rxn08703, EC 2.1.1.10)
- Homocysteine + O-Acetyl-L-serine => Acetate + H+ + Cystathionine (rxn11162)
- Homocysteine <=> H+ + H2S + 2-Aminobut-2-enoate (rxn14246, EC 4.4.1.2)
- L-Serine + Homocysteine <=> H2O + L-Cystathionine (rxn15167, EC 4.2.1.22)
- Homocysteine + 5-Methyltetrahydropteroyltri-L-glutamate => L-Methionine + tetrahydropteroyl tri-L-glutamate (rxn19900, EC 2.1.1.14)
- Homocysteine + CPLX0-7759 <=> CPLX0-7752 (rxn28730)
- Homocysteine + O-Acetyl-L-serine => Acetate + H+ + L-Cystathionine (rxn40142, EC 2.5.1.134)
- 2 Homocysteine <=> H+ + H2S + (S,S)-2,2'-diamino-4,4'-sulfanediyldibutyric acid (rxn42639)
- 2 Homocysteine => 2 GSH + Homocystine (rxn43652, EC 1.8.4.1)
- S-Adenosyl-L-methionine + Homocysteine => L-Methionine + H+ (rxn45088, EC 2.1.1.10)
- Homocysteine + 5-METHYL-THF-GLU-N <=> L-Methionine + THF-GLU-N (rxn45139, EC 2.1.1.13)
- Homocysteine <=> H+ + H2S + 2-aminobut-2-enoate (rxn51641)
- Homocysteine + Co-Methyl-Co-5-hydroxybenzimidazolylcob(I)amide <=> L-Methionine + H+ + 5-Hydroxybenzimidazolylcobamide (rxn58598)
- Homocysteine + METHIONINE-SYNTHASE-METHYLCOBALAMIN <=> L-Methionine + H+ + cob(I)alamin-[methionine synthase] (rxn60019)
- Homocysteine + Methylated-corrinoid-Fe-S-Proteins <=> L-Methionine + H+ + MTAC (rxn60171)